The kinetic origins of the restriction point in the mammalian cell cycle (CellML model, repository ModelEngineering/ExplorerSB)

Publication: PMID 10619492

This CellML version of the model has been checked in COR and PCEnv and the model runs to replicate the original published results as depicted in figure 5b of the paper. The units have been checked and are consistent.
ABSTRACT: A detailed model mechanism for the G1/S transition in the mammalian cell cycle is presented and analysed by computer simulation to investigate whether the kinetic origins of the restriction point (R-point) can be identified. The R-point occurs in mid-to-late G1 phase and marks the transition between mitogendependent to mitogen-independent progression of the cell cycle. For purposes of computer simulations, the R-point is defined as the first point in time after mitosis where cutting off mitogen stimulation does not prevent the cell reaching the threshold activity of cyclin-E/cdk2 required for entry into S phase. The key components of the network that generate a dynamic switching behaviour associated with the R-point include a positive feedback loop between cyclin-E/cdk2 and Cdc25A, along with the mutually negative interaction between the cdk inhibitor p27Kip1 and cyclin-E/cdk2. Simulations of the passage through the R-point were carried out and the factors affecting the position of the R-point in G1 are determined. The detailed model also shows various points in the network where the activation of cyclin-E/cdk2 can be initiated with or without the involvement of the retinoblastoma protein.
The complete original paper reference is cited below:
The kinetic origins of the restriction point in the mammalian cell cycle, B. D. Aguda and Y. Tang, 1999 (A PDF version of the article is available to subscribers on the journal website.) PubMed ID: 10619492

Component rate_constants
  values: k1 = 0.1 first order rate constant, k1_ = 0.5 first order rate constant, k1__ = 0.5 first order rate constant, kn1 = 0.001 first order rate constant, k2 = 0.1 first order rate constant, kn2 = 1 first order rate constant, k3 = 1.42 first order rate constant, k3_ = 0 first order rate constant, kn4 = 0.016 first order rate constant, k5 = 0.02 first order rate constant, kn6 = 5 first order rate constant, k8 = 2 first order rate constant, k9 = 2 first order rate constant, k10 = 0.035 first order rate constant, k17 = 3.5 first order rate constant, k18 = 0.0001 first order rate constant, k19 = 0.05 first order rate constant, k20 = 0.01 first order rate constant, k21 = 0.1 first order rate constant, k22 = 0.001 first order rate constant, k24 = 0.1 first order rate constant, k25 = 0.01 first order rate constant, k25_ = 0.02 first order rate constant, k26 = 0.01 first order rate constant, k26_ = 0.1 first order rate constant, k28 = 0.01 first order rate constant, k29 = 0.001 first order rate constant
Component a_CyclinE_Cdk2
  values: a_CyclinE_Cdk2 = 0
  d(a_CyclinE_Cdk2)/dtime = V_2 + V_10 - (V_n2 + V_9 + V_21)
Component i_CyclinE_Cdk2
  values: i_CyclinE_Cdk2 = 0.01
  d(i_CyclinE_Cdk2)/dtime = V_3 + V_n2 - (V_2 + V_5)
Component pRB_E2F
  values: pRB_E2F = 1.95
  d(pRB_E2F)/dtime = V_n1 - V_1
Component E2F
  values: E2F = 0, V_4 = 1e-06 first order rate constant
  d(E2F)/dtime = V_1 + V_4 + V_18 - (V_n1 + V_n4)
Component pRB
  values: pRB = 0.05, V_27 = 0.01 first order rate constant
  d(pRB)/dtime = V_27 + V_26 + V_29 - (V_n1 + V_28)
Component CycD_Cdk4
  values: CycD_Cdk4 = 0, V_6 = 0.018 first order rate constant
  d(CycD_Cdk4)/dtime = V_6 + V_20 - (V_n6 + V_19 + V_17)
Component p27
  values: p27 = 5, V_7 = 0.0001 first order rate constant
  d(p27)/dtime = V_7 + V_10 + V_20 - (V_8 + V_9 + V_19 + V_22)
Component CycE_Cdk2_p27
  values: CycE_Cdk2_p27 = 1
  d(CycE_Cdk2_p27)/dtime = V_9 - V_10
Component CycD_Cdk4_p27
  values: CycD_Cdk4_p27 = 0
  d(CycD_Cdk4_p27)/dtime = V_19 - V_20
Component p16
  values: p16 = 5, V_23 = 0.2 first order rate constant
  d(p16)/dtime = V_23 + V_25 - (V_17 + V_24)
Component pRB_P
  values: pRB_P = 0.01
  d(pRB_P)/dtime = V_1 - V_29
Component V_1
  V_1 = k1_ * CycD_Cdk4 * pRB_E2F + k1__ * CycD_Cdk4_p27 * pRB_E2F + k1 * a_CyclinE_Cdk2 * pRB_E2F
Component V_n1
  V_n1 = kn1
Component V_2
  V_2 = k2 * a_CyclinE_Cdk2 * i_CyclinE_Cdk2
Component V_n2
  V_n2 = kn2 * a_CyclinE_Cdk2
Component V_3
  V_3 = k3 * E2F + k3_
Component V_n4
  V_n4 = kn4 * E2F
Component V_5
  V_5 = k5 * i_CyclinE_Cdk2
Component V_n6
  V_n6 = kn6 * CycD_Cdk4
Component V_8
  V_8 = k8 * p27 * a_CyclinE_Cdk2
Component V_9
  V_9 = k9 * p27 * a_CyclinE_Cdk2
Component V_10
  V_10 = k10 * CycE_Cdk2_p27
Component V_17
  V_17 = k17 * p16 * CycD_Cdk4
Component V_18
  V_18 = k18 * E2F
Component V_19
  V_19 = k19 * p27 * CycD_Cdk4
Component V_20
  V_20 = k20 * CycD_Cdk4_p27
Component V_21
  V_21 = k21 * a_CyclinE_Cdk2^2
Component V_22
  V_22 = k22 * p27
Component V_24
  V_24 = k24 * p16
Component V_25
  V_25 = k25 / ((1 + k25_ * pRB) * 1)
Component V_26
  V_26 = k26 / ((1 + k26_ * p16) * 1)
Component V_28
  V_28 = k28 * pRB
Component V_29
  V_29 = k29 * pRB_P